Relations of Homo sapiens LRP5L in Comparative Toxicogenomics Database, through Pathway Commons
Pathway Commons computed the links between genes from records about chemicals. Many just mean that two genes share a chemical or a treatment in the cited papers.

LRP5L has its expression controlled by ESR2 [PMID 20404318].
LRP5L is affected by 17beta-estradiol [PMID 20404318, 23019147]; 2,3,7,8-tetrachlorodibenzodioxine [PMID 20106945, 21632981]; 2-methylcholine [PMID 21179406]; Arsenic [PMID 25304211]; N(alpha)-methyl-L-tryptophan [PMID 31054353]; all-trans-retinoic acid [PMID 33167477]; benzo[e]pyrene [PMID 30157460]; bisphenol A [PMID 36232920]; cyclosporin A [PMID 25562108]; dicrotophos [PMID 28302478]; genistein [PMID 23019147]; leflunomide [PMID 28988120]; methapyrilene [PMID 30157460]; methyl methanesulfonate [PMID 23649840]; quercetin [PMID 21632981].